MNXR179571: RXN1F-404

Reaction: 7,9,9'-tri-cis-neurosporene = 9,9'-di-cis-zeta-carotene
Not balanced or not checked.
Compounds:
- 7,9,9'-tri-cis-neurosporene (MNXM1370533; chebi:62463), C40H58, charge 0, SMILES CC(C)=CCC/C(C)=C/C=C\C(C)=C/C=C/C(C)=C/C=C/C=C(C)/C=C/C=C(/C)CC/C=C(\C)CCC=C(C)C
- 9,9'-di-cis-zeta-carotene (MNXM2796; chebi:48716), C40H60, charge 0, SMILES CC(C)=CCC/C(C)=C/CC/C(C)=C\C=C\C(C)=C\C=C\C=C(C)\C=C\C=C(\C)CC/C=C(\C)CCC=C(C)C

The same reaction in each source database:
- ModelSEED rxn31006 (RXN1F-404; reac_1197): 9,9'-Di-cis-zeta-carotene = 2 H+ + 7,9,9'-tricis-Neurosporene
- ModelSEED rxn33012 (RXN1F-404; rxn1463_p): 9,9'-Di-cis-zeta-carotene = 2 H+ + 7,9,9'-tricis-Neurosporene
